Reaction: dimethylallyl-diphosphate:12alpha,13alpha-dihydroxyfumitremorgin C dimethylallyl-N-1-transferase
KEGG reaction R10457

Equation:
Dimethylallyl diphosphate + 12alpha,13alpha-Dihydroxyfumitremorgin C <=> Diphosphate + Fumitremorgin B

Compounds:
* Diphosphate (C00013, H4P2O7)
* Dimethylallyl diphosphate (C00235, C5H12O7P2)
* 12alpha,13alpha-Dihydroxyfumitremorgin C (C20605, C22H25N3O5)
* Fumitremorgin B (C20630, C27H33N3O5)

Substrate-product pairs:
* 12alpha,13alpha-Dihydroxyfumitremorgin C / Fumitremorgin B (RC00829)

Pathways:
* Staurosporine biosynthesis (map00404)
* Metabolic pathways (map01100)
* Biosynthesis of secondary metabolites (map01110)

Modules:
* Fumitremorgin alkaloid biosynthesis, tryptophan + proline => fumitremorgin C/A (M00786)

Enzymes:
* 12alpha,13alpha-dihydroxyfumitremorgin C prenyltransferase (EC 2.5.1.110)

Orthologs:
* 12alpha,13alpha-dihydroxyfumitremorgin C prenyltransferase (FTMPT2, K14134)

Cross-references:
* RHEA: 35974
